# 5-Methoxy-3,4-methylenedioxyamphetamine
KEGG compound C22812
Also called: 3-Methoxy-alpha-methyl-4,5-methylenedioxyphenethylamine; MMDA

Properties
  Formula: C11H15NO3
  Exact mass: 209.1052
  Mol weight: 209.24

Classification
  Narcotics and psychotropics in Japan [br08308.html] > Narcotics by Cabinet Order Article 1 (163 substances)

Cross-references
  CAS: 13674-05-0
  PubChem: 497620167
